ATXN1 (ataxin 1)
Signalling relations curated in SPIKE. Organism: Homo sapiens.

Upstream: mir-101 inhibits (-) ATXN1 [Lee 2008, PMID 18758459]
Upstream: mir-19 inhibits (-) ATXN1 [Lee 2008, PMID 18758459]
Upstream: mir-130 inhibits (-) ATXN1 [Lee 2008, PMID 18758459]
Interacts with: ZNF804A (Y2H) [PMID 16713569, 17145710]; R3HDM1 (IP) [PMID 16713569]; RBFOX2 (IP) [PMID 16713569]; ZC3H10 (Y2H) [PMID 16713569, 17145710]; PLPP7 (Y2H) [PMID 16713569]; C1orf94 (Y2H) [PMID 16713569, 17145710]; UNK (Y2H) [PMID 16713569, 17145710]; DCTN3 (IP) [PMID 16713569]; ZHX1 (IP) [PMID 16713569]; ARHGAP32 (Y2H) [PMID 16713569]; TENT5B (Y2H) [PMID 16713569, 17145710]; BATF2 (Y2H) [PMID 16713569, 17145710]; ZHX3 (IP) [PMID 16713569]; CIC (IP) [PMID 16713569]; ATP6V0D1 (IP) [PMID 16713569]; TRIM32 (IP) [PMID 16713569]; ATP1A3 (IP) [PMID 16713569]; YWHAE (IP) [PMID 12757707, 16713569]; YWHAZ (IP) [PMID 12757707, 16713569]; NUDT21 (IP) [PMID 16713569]; PIM2 (IP) [PMID 16713569]; BTG3 (IP) [PMID 16713569]; TOX4 (IP) [PMID 16713569]; RBPMS (IP) [PMID 16713569]; UBE2I (IP) [PMID 16713569]
Interacts with: VSNL1 (IP) [PMID 16713569]; ST6GALNAC6 (IP) [PMID 16713569]; EFEMP2 (IP) [PMID 16713569]; SUGP2 (IP) [PMID 16713569]; KCNAB2 (IP) [PMID 16713569]; TCAP (IP) [PMID 16713569]; KLF11 (IP) [PMID 16713569]; PRRC2A (IP) [PMID 16713569]; TOLLIP (IP) [PMID 16713569]; USP7 (IP) [PMID 16713569]; ZYX (IP) [PMID 16713569]; PHPT1 (IP) [PMID 16713569]; COIL (IP) [PMID 16713569]; KAT6A (IP) [PMID 16713569]; BEND2 (Y2H) [PMID 16713569, 17145710]; IL34 (Y2H) [PMID 16713569, 17145710]; MTERF4 (Y2H) [PMID 16713569, 17145710]; POM121 (IP) [PMID 16713569]; CIRBP (IP) [PMID 16713569]; ACACA (IP) [PMID 16713569]; U2AF2 (IP) [PMID 16713569]; CCDC136 (Y2H) [PMID 16713569]; KLHL12 (IP) [PMID 16713569]; RNF31 (IP) [PMID 16713569]; SUPT20H (IP) [PMID 16713569]
Interacts with: HPCAL1 (IP) [PMID 16713569]; HSPA1B (Y2H) [PMID 16713569]; HSPA1A (IP) [PMID 16713569]; APBB1 (IP) [PMID 16713569]; YY1AP1 (IP) [PMID 16713569]; CFL1 (IP) [PMID 16713569]; MED15 (IP) [PMID 16713569]; ITGB4 (IP) [PMID 16713569]; FAT4 (IP) [PMID 16713569]; IPO8 (IP) [PMID 16713569]; KAT5 (Y2H) [PMID 17110330, 17145710]; UBE2E3 (IP) [PMID 16713569]; IRF9 (Y2H) [PMID 16713569, 17145710]; MBP (IP) [PMID 16713569]; MATN2 (IP) [PMID 16713569]; EIF1AX (Y2H) [PMID 16713569]; RBFOX1 [PMID 16713569]; FAM193B (Y2H) [PMID 16713569]; KMT2B (Y2H) [PMID 16713569]; TTC19 (IP) [PMID 16713569]; DZIP3 (Y2H) [PMID 16713569]; PLEKHA5 (Y2H) [PMID 16713569, 17145710]; NLK (IP) [PMID 16713569]; SIX5 (IP) [PMID 16713569]; DMPK (IP) [PMID 16713569]
Interacts with: ADCY6 (IP) [PMID 16713569]; CST3 (IP) [PMID 16713569]; CST2 (Y2H) [PMID 17145710]; CRK (IP) [PMID 16713569]; NUMBL (IP) [PMID 16713569]; TIAF1 (Y2H) [PMID 16713569, 17145710]; HSFX1 (Y2H) [PMID 16713569, 17145710]; QRICH1 (Y2H) [PMID 16713569]; ACOT7 (Y2H) [PMID 16713569, 17145710]; DAZAP2 (IP) [PMID 16713569]; NCOR1 (IP) [PMID 16713569]; PUM1 (IP) [PMID 16713569]; TBC1D5 (IP) [PMID 16713569]; VSTM2L (IP) [PMID 16713569]; AHSA1 (Y2H) [PMID 16713569]; LDB1 (IP) [PMID 16713569]; CCNK (IP) [PMID 16713569]; GMCL2 (Y2H) [PMID 16713569]; METTL17 (Y2H) [PMID 16713569, 17145710]; MSMO1 (IP) [PMID 16713569]; ATXN2 (IP) [PMID 16713569]; ATXN1 (Y2H) [PMID 11001934, 16713569]; ATXN1 (Y2H) [PMID 11001934, 16713569]; DNAJA3 (IP) [PMID 16713569]; EIF1AY (IP) [PMID 16713569]
Interacts with: KLHL8 (IP) [PMID 16713569]; ENTPD6 (IP) [PMID 16713569]; CDK6 (IP) [PMID 16713569]; SMARCC2 (IP) [PMID 16713569]; NR4A1 (IP) [PMID 16713569]; SREBF2 (Y2H) [PMID 20936779]; SREBF1 (IP) [PMID 16713569]; GCFC2 (IP) [PMID 16713569]; PSMC3 (IP) [PMID 16713569]; TENT5A (IP) [PMID 16713569]; ELP5 (Y2H) [PMID 16713569, 17145710]; BRD10 (IP) [PMID 16713569]; KIAA1549L (Y2H) [PMID 16713569, 17145710]; ZC3H7B (Y2H) [PMID 16713569, 17145710]; ANPEP (Y2H) [PMID 16713569]; GPATCH8 (Y2H) [PMID 16713569, 17145710]; LRSAM1 (IP) [PMID 16713569]; RAD54L2 (Y2H) [PMID 16713569, 17145710]; PQBP1 (IP) [PMID 16713569]; SETD2 (Y2H) [PMID 16713569]; ZBTB32 (Y2H) [PMID 16713569, 17145710]; DOCK9 (Y2H) [PMID 16713569]; ANKHD1 (IP) [PMID 16713569]; TNFRSF1A (Y2H) [PMID 16713569]; RCN1 (IP) [PMID 16713569]
Interacts with: TRAF2 (IP) [PMID 16713569]; TRIP6 (IP) [PMID 16713569]; EIF4ENIF1 (IP) [PMID 16713569]; CPSF7 (IP) [PMID 16713569]; SAR1A (IP) [PMID 16713569]; UBQLN4 (IP) [PMID 11001934, 16713569]; USP54 (IP) [PMID 16713569]; R3HDM2 (Y2H) [PMID 16713569, 17145710]; ZNF609 (Y2H) [PMID 16713569, 17145710]; ZSWIM8 (Y2H) [PMID 16713569, 17145710]; IST1 (Y2H) [PMID 16713569, 17145710]; PTGDS (IP) [PMID 16713569]; SGMS1 (IP) [PMID 16713569]; WASHC2C (IP) [PMID 16713569]; MOB2 (Y2H) [PMID 16713569]; CLASRP (IP) [PMID 16713569]; NARS1 (IP) [PMID 16713569]; FYN (IP) [PMID 16713569]; PPP6R2 (IP) [PMID 16713569]; ZNF276 (IP) [PMID 16713569]; SYBU (Y2H) [PMID 16713569]; ZNF488 (IP) [PMID 16713569]; ZHX2 (IP) [PMID 16713569]; SPEN (IP) [PMID 16713569]; ZNF423 (Y2H) [PMID 16713569]
Interacts with: STAC2 (IP) [PMID 16713569]; ATXN2L (IP) [PMID 16713569]; GAPDH (IP) [PMID 16713569]; RAPGEF4 (IP) [PMID 16713569]; ZCCHC13 (IP) [PMID 16713569]; TCEANC (Y2H) [PMID 16713569]; RHOXF2 (Y2H) [PMID 16713569]; TRIM59 (Y2H) [PMID 16713569]; GFI1 (IP) [PMID 16713569]; OAZ1 (IP) [PMID 16713569]; UBAP2L (IP) [PMID 16713569]; SLK (Y2H) [PMID 16713569]; OTX2 (IP) [PMID 16713569]; WNK1 (IP) [PMID 16713569]; GCA (IP) [PMID 16713569]; WNK2 (IP) [PMID 16713569]; GMEB2 (IP) [PMID 16713569]; PEPD (IP) [PMID 16713569]; MYO18A (IP) [PMID 16713569]; ASNS (Y2H) [PMID 16713569]; FHL2 (IP) [PMID 16713569]; FES (Y2H) [PMID 16713569]; FDPS (IP) [PMID 16713569]; PRDM1 (IP) [PMID 16713569]; ARID5A (IP) [PMID 16713569]
Interacts with: AHDC1 (Y2H) [PMID 16713569, 17145710]; GSPT1 (IP) [PMID 16713569]; CLEC4F (IP) [PMID 16713569]; HIVEP1 (IP) [PMID 16713569]; ANP32A (IP) [PMID 16713569]